methyl-ONN-azoxymethanol beta-D-glucosyltransferase
EC 2.4.1.171
Class: Transferases > Glycosyltransferases > Hexosyltransferases
Systematic name: UDP-glucose:methyl-ONN-azoxymethanol beta-D-glucosyltransferase
Also called: cycasin synthase; uridine diphosphoglucose-methylazoxymethanol glucosyltransferase; UDP-glucose-methylazoxymethanol glucosyltransferase

Reaction:
- UDP-glucose + methyl-ONN-azoxymethanol = UDP + cycasin

Reactions in KEGG:
- UDP-glucose + Methylazoxymethanol <=> UDP + Cycasin (R03547)

Substrates:
- UDP-glucose; methyl-ONN-azoxymethanol

Products:
- UDP; cycasin

Comment:
- Brings about the biosynthesis of the toxic substance cycasin in the leaves of Japanese cycad, Cycas revoluta.

History:
- EC 2.4.1.171 created 1989

References:
- Tadera K et al. Formation of cycasin from methylazoxymethanol by UDP-glucosyltransferase from leaves of Japanese cycad. Agric Biol Chem 49:2827-2828 (1985)
